MNXR112321: R08827

Reaction: L-dopa (MNXM279) + betalamic acid (MNXM732452) = Dopaxanthin (MNXM737501) + H2O (WATER)
Mass and charge balanced.
Compounds:
- L-dopa (MNXM279; chebi:57504), C9H11NO4, charge 0, SMILES [NH3+][C@@H](CC1=CC=C(O)C(O)=C1)C(=O)[O-]
- betalamic acid (MNXM732452; chebi:27483), C9H9NO5, charge 0, SMILES O=C/C=C1/C=C(C(=O)O)N[C@H](C(=O)O)C1
- Dopaxanthin (MNXM737501; chebi:4700), C18H18N2O8, charge 0, SMILES O=C(O)C1=C/C(=C/C=N\[C@@H](CC2=CC(O)=C(O)C=C2)C(=O)O)C[C@@H](C(=O)O)N1
- H2O (WATER; mnx:WATER), H2O, charge 0, SMILES [H]O[H]

The same reaction in each source database:
- KEGG R08827: 3,4-Dihydroxy-L-phenylalanine + Betalamic acid <=> Dopaxanthin + H2O
- MetaCyc RXN-8491: L-dopa + betalamate => H+ + dopaxanthin + H2O
- ModelSEED rxn15809 (R08827): L-Dopa + Betalamic acid = H2O + Dopaxanthin
